Biosynthesis of myxochelin B, myxochelin A in Myxococcus xanthus DK 1622

Organism: Myxococcus xanthus DK 1622 (NCBI taxon 246197)
Biosynthetic class: NRPS, Type I
Locus: CP000113.1, positions 4337073-4350875. Evidence linking the locus to the compound: Enzymatic assays
Annotation: completeness unknown, quality questionable.

Compounds
- myxochelin B: SMILES NCC(CCCCNC(=O)C1=C(O)C(O)=CC=C1)NC(=O)C1=C(O)C(O)=CC=C1; database ids npatlas:NPA032737
- myxochelin A: SMILES C1=CC(=C(C(=C1)O)O)C(=O)NCCCC[C@@H](CO)NC(=O)C2=C(C(=CC=C2)O)O; database ids npatlas:NPA002219

Genes, in cluster order
- MXAN_3639 (ABF89135.1): iron-chelator utilization protein. predicted role: other
- MXAN_3640 (ABF91436.1): siderophore biosynthesis aminotransferase. predicted role: biosynthetic, additional; domain order Aminotran_3
- MXAN_3641 (ABF91569.1): major facilitator family transporter. predicted role: transport
- MXAN_3642 (ABF85885.1): 3-deoxy-7-phosphoheptulonate synthase. EC 2.5.1.54
- MXAN_3643 (ABF87167.1): non-ribosomal peptide synthase MxcG. predicted role: biosynthetic; domain order Condensation_Starter - AMP-binding - PCP - TD
- MXAN_3644 (ABF88819.1): isochorismatase. predicted role: biosynthetic, additional; domain order PP-binding; EC 3.3.2.1
- MXAN_3645 (ABF86856.1): 2,3-dihydroxybenzoate-AMP ligase. predicted role: biosynthetic, additional; domain order AMP-binding; EC 2.7.7.58
- MXAN_3646 (ABF92111.1): isochorismate synthase. predicted role: biosynthetic; domains EntC; EC 5.4.4.2
- MXAN_3647 (ABF88980.1): 2,3-dihydro-2,3-dihydroxybenzoate dehydrogenase. predicted role: biosynthetic; domain order PKS_KR; EC 1.3.1.28

References: PMID 30217842